RHEA:54840: octan-3-one + NADPH + O2 + H(+) = pentyl propanoate + NADP(+) + H2O

Left side:
- octan-3-one [3-octanone]: CHEBI:80946; formula C8H16O, charge 0; SMILES CCCCCC(=O)CC
- NADPH [NADPH(4−)]: CHEBI:57783; formula C21H26N7O17P3, charge -4; SMILES NC(=O)C1=CN([C@@H]2O[C@H](COP(=O)([O-])OP(=O)([O-])OC[C@H]3O[C@@H](n4cnc5c(N)ncnc54)[C@H](OP(=O)([O-])[O-])[C@@H]3O)[C@@H](O)[C@H]2O)C=CC1
- O2 [dioxygen]: CHEBI:15379; formula O2, charge 0; SMILES O=O
- H(+) [hydron]: CHEBI:15378; formula H, charge 1; SMILES [H+]
Right side:
- pentyl propanoate: CHEBI:87373; formula C8H16O2, charge 0; SMILES CCCCCOC(=O)CC
- NADP(+) [NADP(3−)]: CHEBI:58349; formula C21H25N7O17P3, charge -3; SMILES NC(=O)c1ccc[n+]([C@@H]2O[C@H](COP(=O)([O-])OP(=O)([O-])OC[C@H]3O[C@@H](n4cnc5c(N)ncnc54)[C@H](OP(=O)([O-])[O-])[C@@H]3O)[C@@H](O)[C@H]2O)c1
- H2O [water]: CHEBI:15377; formula H2O, charge 0; SMILES O
Reaction SMILES (left to right): CCCCCC(=O)CC.NC(=O)C1=CN([C@@H]2O[C@H](COP(=O)([O-])OP(=O)([O-])OC[C@H]3O[C@@H](N4C=NC5=C4N=CN=C5N)[C@H](OP(=O)([O-])[O-])[C@@H]3O)[C@@H](O)[C@H]2O)C=CC1.O=O.[H+]>>CCCCCOC(=O)CC.NC(=O)C1=CC=C[N+]([C@@H]2O[C@H](COP(=O)([O-])OP(=O)([O-])OC[C@H]3O[C@@H](N4C=NC5=C4N=CN=C5N)[C@H](OP(=O)([O-])[O-])[C@@H]3O)[C@@H](O)[C@H]2O)=C1.[H]O[H]
Status: approved, chemically balanced.
Comment: See also RHEA:54857

Enzymes curated in Swiss-Prot (5 proteins, 5 organisms):
- Homo sapiens (Human): FMO5, Flavin-containing monooxygenase 5 (P49326; physiological direction left-to-right; experimental; PMID:26771671)
- Cavia porcellus (Guinea pig): FMO5, Flavin-containing monooxygenase 5 (P49109; physiological direction left-to-right; by similarity)
- Mus musculus (Mouse): Fmo5, Flavin-containing monooxygenase 5 (P97872; physiological direction left-to-right; by similarity)
- Oryctolagus cuniculus (Rabbit): FMO5, Flavin-containing monooxygenase 5 (Q04799; physiological direction left-to-right; by similarity)
- Rattus norvegicus (Rat): Fmo5, Flavin-containing monooxygenase 5 (Q8K4C0; physiological direction left-to-right; by similarity)

Literature: PMID:26771671
